Organism: Bifidobacterium longum (strain DJO10A)

Member: Elongation factor P, gene efp (BLD_0082), UniProt B3DQ29
  Location: Cytoplasm
  Function: Involved in peptide bond synthesis. Stimulates efficient translation and peptide-bond synthesis on native or reconstituted 70S ribosomes in vitro. Probably functions indirectly by altering the affinity of the ribosome for aminoacyl-tRNA, thus increasing their reactivity as acceptors for peptidyl transferase.
  Evidence for the pathway: by sequence model

Pathway: polypeptide chain elongation (protein biosynthesis) in Bifidobacterium longum (strain DJO10A).
